MNXR172139: alcohol dehydrogenase (nicotinoprotein)

Reaction: 4-hydroxybenzyl alcohol + N,N-dimethyl-4-nitrosoaniline = 4-(hydroxylamino)-N,N-dimethylaniline + 4-hydroxybenzaldehyde
Mass and charge balanced.
Compounds:
- 4-hydroxybenzyl alcohol (MNXM107505; chebi:67410), C7H8O2, charge 0, SMILES OCC1=CC=C(O)C=C1
- N,N-dimethyl-4-nitrosoaniline (MNXM2697; chebi:59990), C8H10N2O, charge 0, SMILES CN(C)C1=CC=C(N=O)C=C1
- 4-(hydroxylamino)-N,N-dimethylaniline (MNXM2616; chebi:59991), C8H12N2O, charge 0, SMILES CN(C)C1=CC=C(NO)C=C1
- 4-hydroxybenzaldehyde (MNXM577; chebi:17597), C7H6O2, charge 0, SMILES O=CC1=CC=C(O)C=C1
EC numbers: 1.1.99.36 (alcohol dehydrogenase (nicotinoprotein))

The same reaction in each source database:
- SABIO-RK 14249: p-Hydroxybenzyl alcohol + N,N-Dimethyl-4-nitrosoaniline = 4-Hydroxybenzaldehyde + 4-(Hydroxylamino)-N,N-dimethylaniline
